Isopentenyl diphosphate biosynthesis via DXP pathway in Acidiphilium cryptum (strain JF-5)

Class: Isoprenoid biosynthesis

Sub-pathway: isopentenyl diphosphate from 1-deoxy-D-xylulose 5-phosphate
Step 5 of 6: 4-hydroxy-3-methylbut-2-en-1-yl diphosphate synthase (flavodoxin), gene ispG (Acry_1012), UniProt A5FX97, EC 1.17.7.3
  (2E)-4-hydroxy-3-methylbut-2-enyl diphosphate + oxidized [flavodoxin] + H2O + 2 H(+) = 2-C-methyl-D-erythritol 2,4-cyclic diphosphate + reduced [flavodoxin] [RHEA:43604]
  Cofactors: [4Fe-4S] cluster
  Function: Converts 2C-methyl-D-erythritol 2,4-cyclodiphosphate (ME-2,4cPP) into 1-hydroxy-2-methyl-2-(E)-butenyl 4-diphosphate.
  Evidence for the pathway: by sequence model
